# ITGA7-ITGB1-ITGB1BP3 complex

Organism: Homo sapiens
Source: CORUM
Cell line: C2C12 myoblasts
Purification: coimmunoprecipitation
Reference: PMID 12941630

Subunits (3):
- ITGA7 (integrin subunit alpha 7): Integrin alpha-7
- ITGB1 (integrin subunit beta 1): Integrin beta-1
- NMRK2 (nicotinamide riboside kinase 2): Nicotinamide riboside kinase 2

Functions: cell adhesion
